# LeukotrieneB4 (made or released through LTA4H)
Organism: Homo sapiens

Receptors in cell-cell communication lists:
GPR17 (Uracil nucleotide/cysteinyl leukotriene receptor): listed by CellPhoneDB v5; Signaling by Lipoxin/Leukotriene; ligand-receptor
LTB4R (Leukotriene B4 receptor 1): listed by CellPhoneDB v5; Signaling by Lipoxin/Leukotriene; ligand-receptor
LTB4R2 (Leukotriene B4 receptor 2): listed by CellPhoneDB v5; Signaling by Lipoxin/Leukotriene; ligand-receptor